A drug

Properties
* Formula: C16H25NO2. HCl
* Exact mass: 299.1652
* Mol weight: 299.83

Efficacy
* Analgesic, Opioid receptor agonist

Targets
* OPRM1

Pathways of the targets
* Neuroactive ligand-receptor interaction (hsa04080)

Metabolism
* Enzyme: CYP2D6, CYP3A4

Class
* Neuropsychiatric agent
* DG01564  Opioid receptor agonist
* DG01563  mu-Opioid receptor agonist
* Analgesic
* DG01984  Opioid analgesics
* Metabolizing enzyme substrate
* DG01644  CYP2D6 substrate
* DG01633  CYP3A/CYP3A4 substrate
* DG02913  CYP3A4 substrate

This drug is Tramadol hydrochloride (JP19/USP).
KEGG drug D01355
Also called: Ultram (TN)

Products
* TRAMADOL HCL (Advanced Rx Pharmacy of Tennessee), TRAMADOL HCL (Advanced Rx Pharmacy of Tennessee), TRAMADOL HCL (Advanced Rx Pharmacy of Tennessee), TRAMADOL HCL (Advanced Rx Pharmacy of Tennessee), TRAMADOL HCL (Advanced Rx Pharmacy of Tennessee), TRAMADOL HCL (Advanced Rx Pharmacy of Tennessee), TRAMADOL HCL (Advanced Rx of Tennessee), TRAMADOL HCL (Advanced Rx of Tennessee), TRAMADOL HCL (DIRECT RX), TRAMADOL HCL ER (Direct_Rx), TRAMADOL HYDROCHLORIDE (A-S Medication Solutions), TRAMADOL HYDROCHLORIDE (A-S Medication Solutions), TRAMADOL HYDROCHLORIDE (A-S Medication Solutions), TRAMADOL HYDROCHLORIDE (Advagen Pharma Limited), TRAMADOL HYDROCHLORIDE (Advanced Rx Pharmacy of Tennessee), TRAMADOL HYDROCHLORIDE (Advanced Rx Pharmacy of Tennessee), TRAMADOL HYDROCHLORIDE (Advanced Rx of Tennessee), TRAMADOL HYDROCHLORIDE (Advanced Rx of Tennessee), TRAMADOL HYDROCHLORIDE (American Health Packaging), TRAMADOL HYDROCHLORIDE (Amneal Pharmaceuticals LLC), TRAMADOL HYDROCHLORIDE (Amneal Pharmaceuticals NY LLC), TRAMADOL HYDROCHLORIDE (Amneal Pharmaceuticals NY LLC), TRAMADOL HYDROCHLORIDE (Aphena Pharma Solutions - Tennessee), TRAMADOL HYDROCHLORIDE (Aphena Pharma Solutions - Tennessee), TRAMADOL HYDROCHLORIDE (Asclemed USA), TRAMADOL HYDROCHLORIDE (Asclemed USA), TRAMADOL HYDROCHLORIDE (Asclemed USA), TRAMADOL HYDROCHLORIDE (Asclemed USA), TRAMADOL HYDROCHLORIDE (Asclemed USA), TRAMADOL HYDROCHLORIDE (Aurobindo Pharma Limited), TRAMADOL HYDROCHLORIDE (Bryant Ranch Prepack), TRAMADOL HYDROCHLORIDE (Bryant Ranch Prepack), TRAMADOL HYDROCHLORIDE (Bryant Ranch Prepack), TRAMADOL HYDROCHLORIDE (Bryant Ranch Prepack), TRAMADOL HYDROCHLORIDE (Bryant Ranch Prepack), TRAMADOL HYDROCHLORIDE (Bryant Ranch Prepack), TRAMADOL HYDROCHLORIDE (Bryant Ranch Prepack), TRAMADOL HYDROCHLORIDE (Bryant Ranch Prepack), TRAMADOL HYDROCHLORIDE (Bryant Ranch Prepack), TRAMADOL HYDROCHLORIDE (Bryant Ranch Prepack), TRAMADOL HYDROCHLORIDE (Bryant Ranch Prepack), TRAMADOL HYDROCHLORIDE (Clinical Solutions Wholesale), TRAMADOL HYDROCHLORIDE (Clinical Solutions Wholesale), TRAMADOL HYDROCHLORIDE (Coupler LLC), TRAMADOL HYDROCHLORIDE (Coupler LLC), TRAMADOL HYDROCHLORIDE (Cranbury Pharmaceuticals), TRAMADOL HYDROCHLORIDE (DIRECT RX), TRAMADOL HYDROCHLORIDE (DirectRx), TRAMADOL HYDROCHLORIDE (Golden State Medical Supply), TRAMADOL HYDROCHLORIDE (Lupin Pharmaceuticals), TRAMADOL HYDROCHLORIDE (Lupin Pharmaceuticals), TRAMADOL HYDROCHLORIDE (Macleods Pharmaceuticals Limited), TRAMADOL HYDROCHLORIDE (Major Pharmaceuticals), TRAMADOL HYDROCHLORIDE (Medsource Pharmaceuticals), TRAMADOL HYDROCHLORIDE (Northwind Health Company), TRAMADOL HYDROCHLORIDE (NuCare Pharmaceuticals), TRAMADOL HYDROCHLORIDE (NuCare Pharmaceuticals), TRAMADOL HYDROCHLORIDE (NuCare Pharmaceuticals), TRAMADOL HYDROCHLORIDE (NuCare Pharmaceuticals), TRAMADOL HYDROCHLORIDE (NuCare Pharmaceuticals), TRAMADOL HYDROCHLORIDE (NuCare Pharmaceuticals), TRAMADOL HYDROCHLORIDE (NuCare Pharmaceuticals), TRAMADOL HYDROCHLORIDE (Preferred Pharmaceuticals), TRAMADOL HYDROCHLORIDE (Preferred Pharmaceuticals), TRAMADOL HYDROCHLORIDE (Preferred Pharmaceuticals), TRAMADOL HYDROCHLORIDE (Preferred Pharmaceuticals), TRAMADOL HYDROCHLORIDE (Preferred Pharmaceuticals), TRAMADOL HYDROCHLORIDE (Preferred Pharmaceuticals), TRAMADOL HYDROCHLORIDE (Proficient Rx LP), TRAMADOL HYDROCHLORIDE (Proficient Rx LP), TRAMADOL HYDROCHLORIDE (Proficient Rx LP), TRAMADOL HYDROCHLORIDE (Proficient Rx LP), TRAMADOL HYDROCHLORIDE (Proficient Rx LP), TRAMADOL HYDROCHLORIDE (Proficient Rx LP), TRAMADOL HYDROCHLORIDE (Proficient Rx LP), TRAMADOL HYDROCHLORIDE (Proficient Rx LP), TRAMADOL HYDROCHLORIDE (Proficient Rx LP), TRAMADOL HYDROCHLORIDE (Proficient Rx LP), TRAMADOL HYDROCHLORIDE (Proficient Rx LP), TRAMADOL HYDROCHLORIDE (Quality Care Products), TRAMADOL HYDROCHLORIDE (Quality Care Products), TRAMADOL HYDROCHLORIDE (Quality Care Products), TRAMADOL HYDROCHLORIDE (REMEDYREPACK), TRAMADOL HYDROCHLORIDE (REMEDYREPACK), TRAMADOL HYDROCHLORIDE (REMEDYREPACK), TRAMADOL HYDROCHLORIDE (REMEDYREPACK), TRAMADOL HYDROCHLORIDE (REMEDYREPACK), TRAMADOL HYDROCHLORIDE (RedPharm Drug), TRAMADOL HYDROCHLORIDE (RedPharm Drug), TRAMADOL HYDROCHLORIDE (Rising Pharma Holdings), TRAMADOL HYDROCHLORIDE (Rising Pharma Holdings), TRAMADOL HYDROCHLORIDE (ST. MARY'S MEDICAL PARK PHARMACY), TRAMADOL HYDROCHLORIDE (ST. MARY'S MEDICAL PARK PHARMACY), TRAMADOL HYDROCHLORIDE (ST. MARY'S MEDICAL PARK PHARMACY), TRAMADOL HYDROCHLORIDE (St. Mary's Medical Park Pharmacy), TRAMADOL HYDROCHLORIDE (Sun Pharmaceutical Industries), TRAMADOL HYDROCHLORIDE (Sun Pharmaceutical Industries), TRAMADOL HYDROCHLORIDE (TRUPHARMA LLC), TRAMADOL HYDROCHLORIDE (Teva Pharmaceuticals USA), TRAMADOL HYDROCHLORIDE (Trigen Laboratories), TRAMADOL HYDROCHLORIDE (TruPharma), TRAMADOL HYDROCHLORIDE (Unichem Pharmaceuticals (USA))

Classification
* Anatomical Therapeutic Chemical (ATC) classification > N NERVOUS SYSTEM > N02 ANALGESICS > N02A OPIOIDS > N02AX Other opioids > N02AX02 Tramadol
* USP drug classification > Analgesics > Opioid Analgesics, Long-acting > Tramadol
* USP drug classification > Analgesics > Opioid Analgesics, Short-acting > Tramadol
* Therapeutic category of drugs in Japan > 1  Agents affecting nervous system and sensory organs > 11  Agents affecting central nervous system > 114  Antipyretics and analgesics, anti-inflammatory agents > 1149  Others
* Drug groups > Neuropsychiatric agent > DG01564  Opioid receptor agonist > DG01563  mu-Opioid receptor agonist > DG00824  Tramadol
* Drug groups > Analgesic > DG01984  Opioid analgesics > DG00824  Tramadol
* Drug groups > Metabolizing enzyme substrate > DG01644  CYP2D6 substrate > DG00824  Tramadol
* Drug groups > Metabolizing enzyme substrate > DG01633  CYP3A/CYP3A4 substrate > DG02913  CYP3A4 substrate > DG00824  Tramadol
* Target-based classification of drugs > G Protein-coupled receptors > Rhodopsin family > Opioid > OPRM1
* Drugs listed in the Japanese Pharmacopoeia > Chemicals
* Drug metabolizing enzymes and transporters [br08309.html] > Drug metabolizing enzymes
* Pharmacogenomic biomarkers [br08341.html] > Polymorphisms and mutations affecting drug response

Comment
* Phenol ethers
* Therapeutic category: 1149
* ATC code: N02AX02
* Chemical structure group: DG00824
* Product (DG00824): D01355<JP/US>
* Product (mixture): D09999<JP/US>

Cross-references
* CAS: 36282-47-0
* PubChem: 7848418
* ChEBI: 32250
* LigandBox: D01355
* NIKKAJI: J299.777K
